Pathway figure: Tumor suppression and promoting mechanisms of LACTB
Paper: The Pivotal Role of LACTB in the Process of Cancer Development. Minghui Zhang, et al. Int J Mol Sci. 2025 Feb;26(3). PMC11818536, F3
Candidate Homo sapiens genes, from OCR of the figure and alias matching: TWIST1, RHOC, GPX4, SLC7A11, LACTB, MTOR

Caption: Tumor suppression and promoting mechanisms of LACTB. LACTB exhibits dual roles in cancer biology, functioning as both a tumor suppressor and promoter depending on the context and cancer type. As a tumor suppressor, LACTB expression influences mitochondrial structure and function, stabilizes p53 protein, activates cell death pathways such as ferroptosis, autophagy, and apoptosis, inhibits EMT, and suppresses the Hippo signaling pathway, thereby suppressing tumor progression. Conversely, in cancers such as pancreatic adenocarcinoma, gastric cancer, and nasopharyngeal carcinoma, LACTB promotes tumorigenesis by destabilizing H3 histone proteins, facilitating cell cycle progression, and enhancing immune infiltration within the tumor microenvironment. Additionally, post-translational modifications and mutations of LACTB contribute to its dual function, with succinylation at K284 promoting cancer progression through enhanced mitochondrial function, while the LACTBM5L+R469K mutant stabilizes the p53R156P protein and accelerates the degradation of wild-type p53, exerting tumor-suppressive effects. These findings highlight the complex, context-dependent roles of LACTB in cancer, emphasizing its potential as a therapeutic target. EMT, epithelial-mesenchymal transition. The red lines indicate the inhibitory effects on downstream signaling pathways, while the black arrows represent the promoting effects
